Regulon: T-box(Val) regulon
Species: Macrococcus caseolyticus JCSC5402
Database: RegPrecise 3
Biological process: Amino acid metabolism
Effector: Val-tRNA
Regulator family: RF00230
Regulog: T-box(Val) - Staphylococcaceae
Regulator type: RNA regulatory element
Size: 1 genes in 1 operons
Method: comparative genomics reconstruction; positions are relative to the first gene's start codon

Regulated operons:
- valS. Element: ATATTATATCAGGAA... at -246 (score 95.5). Genes: valS (MCCL_1298): Valyl-tRNA synthetase (EC 6.1.1.9).
